Keratocyte Differentiation Is Regulated by NFKB and TGFB Signaling Crosstalk
Keratocyte Differentiation Is Regulated by NF-κB and TGFβ Signaling Crosstalk. Xin Zhou, et al. Int J Mol Sci. 2022 Oct;23(19):11073. PMC9570283, F6

Proposed model for the role of IL-1 and TGFβ in corneal stromal cell differentiation during wound healing. A high concentration of IL-1 is released from injured corneal epithelial cells and immune cells and stimulates transition of keratocytes into corneal fibroblast, as well as proliferation and migration during the early phase of stromal injury. IL-1-induced NF-κB signaling serves as the dominant signaling pathway. Myofibroblast differentiation is prevented due to the inhibitory effect of NF-κB signaling on TGFβ-induced signaling. However, TGFβ from epithelial cells, tears, and possibly stromal cells, accumulates over time during wound healing. Thus, the balance eventually shifts to TGFβ dominant signaling, which leads to cell-cycle arrest and myofibroblast differentiation. The wound healing stage enters the wound closure phase with the maturation of contractile myofibroblast.

Possible Homo sapiens genes, matched automatically to the figure's text: IL13, NFKB1, TGFB1, TGFB2, TGFB3, CXCL8, IL1B, SMAD7
